 2-hydroxy-6-oxononatrienedioate hydrolase (2-hydroxy-6-oxononadienedioate/2-hydroxy-6-oxononatrienedioate hydrolase, mhpC, UniProt P77044)

Organism: Escherichia coli K-12
EC: 3.7.1.14
Copies in the complex: 2

Reactions catalysed:
2-Hydroxy-6-ketononatrienedioate + Water => Hydrogen Ion + Fumaric acid + 2-Hydroxy-2,4-pentadienoate
2-Hydroxy-6-ketononadienedicarboxylate + Water => (2Z)-2-hydroxypenta-2,4-dienoate + Succinic acid + Hydrogen Ion

Function:
Involved in catalytic activity. Catalyzes the cleavage of the C5-C6 bond of 2-hydroxy-6- oxononadienedioate and 2-hydroxy-6-oxononatrienedioate, a dienol ring fission product of the bacterial meta-cleavage pathway for degradation of phenylpropionic acid.